PI3K‐AKT signaling pathway by nSolver Software (PathView)
A Novel Molecular Profile of Hormone‐Sensitive Prostate Cancer Defines High Risk Patients. Claudia Piombino, et al. Cancer Med. 2025 Feb;14(4). PMC11842281, F4

PI3K‐AKT signaling pathway by nSolver Software (PathView). The PI3K‐AKT signaling pathway has pleiotropic effects on both normal and cancerous cellular processes, including but not limited to cell migration, survival, growth, proliferation, and metabolism. PI3K upstream activates AKT by generating PIP3, while PTEN is a negative regulator reverting PIP3 to PIP2. Multiple kinases, such as PDK1 and mTORC2, activate AKT, stimulating cell survival and proliferation and promoting tumor growth. BAD, FOXOs, and MDM2 are just some of the downstream targets of AKT. By contrast, AKT is negatively regulated by several proteins, such as PP2A and PHLPP. The colored proteins are those encoded by significantly differentially expressed genes between the two groups in our study. The different color indicates the different level of expression (log2‐fold change) of the target gene in the high‐clinical‐risk group compared to the low‐clinical‐risk group

Text mining of the figure suggests these Homo sapiens genes: MTOR, RHEB, TSC2, EIF4B, IRS1, RAC1, SYK, BCR, CD19, PTEN, RBL2, BAD, MYB, MDM2
